Reaction: cis-cyclopropane-methoxy-meroacid-1-mycolate-ppm + H2O = Polyprenyl-mannose + cis-cyclopropane-methoxy-meroacid-1-mycolate
Not balanced or not checked.
Compounds:
- cis-cyclopropane-methoxy-meroacid-1-mycolate-ppm (MNXM11069; seedM:cpd16942)
- H2O (WATER; mnx:WATER), H2O, charge 0, SMILES [H]O[H]
- Polyprenyl-mannose (MNXM2417; seedM:cpd16973)
- cis-cyclopropane-methoxy-meroacid-1-mycolate (MNXM8434; seedM:cpd16941)

The same reaction in each source database:
- ModelSEED: H+ + cis-cyclopropane-methoxy-meroacid-1-mycolate + Polyprenyl-mannose = H2O + cis-cyclopropane-methoxy-meroacid-1-mycolate-ppm

Names: PPM-mycolate-synthase; PPMMS3

Source identifiers: ModelSEED rxn13523
MetaNetX MNXR137564
